Relations between molecules in a Homo sapiens pathway from PathBank.
The pairs below are inferred automatically from reactions and complexes. Any citations are for those, not for the pair itself.

- ATP is used to produce adenosine 5'-monophosphate, diphosphate(4-).

Genes (0): 
Small molecules (3): ATP; adenosine 5'-monophosphate; diphosphate(4-)

Pathway: Clindamycin Action Pathway